RHEA:46108: (2E,6E,10E)-geranylgeraniol + 2 NADPH + 2 O2 + H(+) = (2E,6E,10E)-geranylgeranate + 2 NADP(+) + 3 H2O

Left side:
- (2E,6E,10E)-geranylgeraniol [(E,E,E)-geranylgeraniol]: CHEBI:46762; formula C20H34O, charge 0; SMILES CC(C)=CCC/C(C)=C/CC/C(C)=C/CC/C(C)=C/CO
- H(+) [hydron]: CHEBI:15378; formula H, charge 1; SMILES [H+]
- 2 x NADPH [NADPH(4−)]: CHEBI:57783; formula C21H26N7O17P3, charge -4; SMILES NC(=O)C1=CN([C@@H]2O[C@H](COP(=O)([O-])OP(=O)([O-])OC[C@H]3O[C@@H](n4cnc5c(N)ncnc54)[C@H](OP(=O)([O-])[O-])[C@@H]3O)[C@@H](O)[C@H]2O)C=CC1
- 2 x O2 [dioxygen]: CHEBI:15379; formula O2, charge 0; SMILES O=O
Right side:
- (2E,6E,10E)-geranylgeranate: CHEBI:83952; formula C20H31O2, charge -1; SMILES CC(C)=CCC/C(C)=C/CC/C(C)=C/CC/C(C)=C/C(=O)[O-]
- 2 x NADP(+) [NADP(3−)]: CHEBI:58349; formula C21H25N7O17P3, charge -3; SMILES NC(=O)c1ccc[n+]([C@@H]2O[C@H](COP(=O)([O-])OP(=O)([O-])OC[C@H]3O[C@@H](n4cnc5c(N)ncnc54)[C@H](OP(=O)([O-])[O-])[C@@H]3O)[C@@H](O)[C@H]2O)c1
- 3 x H2O [water]: CHEBI:15377; formula H2O, charge 0; SMILES O
Reaction SMILES (left to right): CC(C)=CCC/C(C)=C/CC/C(C)=C/CC/C(C)=C/CO.NC(=O)C1=CN([C@@H]2O[C@H](COP(=O)([O-])OP(=O)([O-])OC[C@H]3O[C@@H](N4C=NC5=C4N=CN=C5N)[C@H](OP(=O)([O-])[O-])[C@@H]3O)[C@@H](O)[C@H]2O)C=CC1.NC(=O)C1=CN([C@@H]2O[C@H](COP(=O)([O-])OP(=O)([O-])OC[C@H]3O[C@@H](N4C=NC5=C4N=CN=C5N)[C@H](OP(=O)([O-])[O-])[C@@H]3O)[C@@H](O)[C@H]2O)C=CC1.O=O.O=O.[H+]>>CC(C)=CCC/C(C)=C/CC/C(C)=C/CC/C(C)=C/C(=O)[O-].NC(=O)C1=CC=C[N+]([C@@H]2O[C@H](COP(=O)([O-])OP(=O)([O-])OC[C@H]3O[C@@H](N4C=NC5=C4N=CN=C5N)[C@H](OP(=O)([O-])[O-])[C@@H]3O)[C@@H](O)[C@H]2O)=C1.NC(=O)C1=CC=C[N+]([C@@H]2O[C@H](COP(=O)([O-])OP(=O)([O-])OC[C@H]3O[C@@H](N4C=NC5=C4N=CN=C5N)[C@H](OP(=O)([O-])[O-])[C@@H]3O)[C@@H](O)[C@H]2O)=C1.[H]O[H].[H]O[H].[H]O[H]
Status: approved, chemically balanced.

Enzymes curated in Swiss-Prot (1 proteins, 1 organisms):
- Mycobacterium tuberculosis (strain ATCC 25618 / H37Rv): cyp124, Methyl-branched lipid omega-hydroxylase (P9WPP3; physiological direction left-to-right; experimental; PMID:19933331)

Literature: PMID:19933331
